IL22
Organism: Homo sapiens

Complexes listed under this subunit:
IL22 x2 [PDB; PDB:1ykb, PDB:1m4r]
Interleukin-22 decoy receptor complex: IL22RA2 x2, IL22 x2 [ComplexPortal, PDB; PMID 29075900, 19285080, 14755292; PDB:3g9v, PDB:3G9V]